U2AF2 (U2 small nuclear RNA auxiliary factor 2)
Signalling relations curated in SPIKE. Organism: Homo sapiens.

Member of: Spliceosomal E Complex (complex); Ligated exon containing complex (complex); 3' end cleaved, ligated exon containing complex (complex); Spliceosomal active C complex with lariat containi (complex)
Interacts with: DDX42 (IP) [PMID 16713569]; SMAD5 (IP) [PMID 15231748, 16713569]; SCAF11 (IP) [PMID 16713569]; DDX6 (IP) [PMID 16713569]; THAP1 (IP) [PMID 16189514, 16713569]; SRPK2 (IP) [PMID 16189514, 16713569]; SF1 (IP) [PMID 16189514, 16713569]; ATXN1 (IP) [PMID 16713569]; TCERG1 (IP) [PMID 16713569]; GLIS2 (Y2H) [PMID 17289029]; HSP90AA1 (IP) [PMID 16713569]; RNPS1 (Y2H) [PMID 17145710, 17353931]; CLTC (IP) [PMID 16713569]; FTSJ1 (Y2H) [PMID 17145710, 17353931]; KLHL8 (IP) [PMID 16713569]; SF3A2 [PMID 17332742]; PRPF3 (IP) [PMID 16713569]; CSH1 (Y2H) [PMID 17145710]; BEND7 (IP) [PMID 16189514, 16713569]; C1QBP (IP) [PMID 16713569]; PRPF40A (IP) [PMID 16713569]; SRSF1 (IP) [PMID 16189514, 16713569]; SUGP1 (IP) [PMID 16713569]; NRK (IP) [PMID 16713569]; VCL (IP) [PMID 16713569]
Interacts with: WT1 (IP) [PMID 16713569]; U2AF1 (IP) [PMID 11551507, 16189514, 16713569]; LURAP1 (Y2H) [PMID 17145710]; CHIC2 (IP) [PMID 16189514, 16713569]; SF3B1 (IP) [PMID 16713569]; DVL2 (IP) [PMID 16189514, 16713569]; CLK1 (IP) [PMID 16713569]; PUF60 (IP) [PMID 16189514, 17353931]; DPPA2 (IP) [PMID 16189514, 16713569]; SRSF11 (IP) [PMID 16713569]; CPSF7 (Y2H) [PMID 17024186]; GEMIN2 (IP) [PMID 16713569]; THUMPD1 (IP) [PMID 16713569]; PPP1R12A (IP) [PMID 16713569]